A biochemical reaction

Equation:
1,5-Anhydro-D-mannitol + NADP+ <=> 1,5-Anhydro-D-fructose + NADPH + H+

Compounds:
* NADPH (C00005, C21H30N7O17P3)
* NADP+ (C00006, C21H29N7O17P3)
* H+ (C00080, H)
* 1,5-Anhydro-D-fructose (C06485, C6H10O5)
* 1,5-Anhydro-D-mannitol (C16538, C6H12O5)

Substrate-product pairs:
* NADPH / NADP+ (RC00001)
* 1,5-Anhydro-D-fructose / 1,5-Anhydro-D-mannitol (RC00154)

This reaction is 1,5-anhydro-D-mannitol:NADP+ oxidoreductase.
KEGG reaction R08194

Enzymes:
* 1,5-anhydro-D-fructose reductase (1,5-anhydro-D-mannitol-forming) (EC 1.1.1.292)

Cross-references:
* RHEA: 24211
